sodium arsenite
Cavia porcellus, Comparative Toxicogenomics Database, MeSH C017947

Sodium arsenite results in decreased activity of protein:
- CAT, GSR (PMID 24948398)

Sodium arsenite results in increased activity of protein:
- GPT (PMID 24948398)

Effects on cell and tissue processes:
- sodium arsenite results in decreased glutathione biosynthetic process, in Erythrocytes (PMID 24948398)
- sodium arsenite results in decreased glutathione transferase activity, in Erythrocytes (PMID 24948398)
- sodium arsenite results in increased lactate dehydrogenase activity, in Serum (PMID 24948398)
- sodium arsenite results in increased lipid catabolic process, in Serum (PMID 24948398)
- sodium arsenite results in decreased superoxide dismutase activity, in Erythrocytes (PMID 24948398)
